(Galf)1 (GlcNAc)2 (Man)5
KEGG glycan G02905

## Properties
Mass: 1397.3
Composition: (Galf)1 (GlcNAc)2 (Man)5

## Cross-references
CCSD
GlyTouCan: G83312UD
JCGGDB: JCGG-STR009815

## References
Takayanagi T et al. Novel structures of N-linked high-mannose type oligosaccharides containing alpha-D-galactofuranosyl linkages in Aspergillus niger alpha-D-glucosidase. Carbohydr Res 256:149-58 (1994) PMID:8194071
